MNXR202994: reaction in the MetaNetX namespace

Reaction: D-glucuronate (MNXM1105765) + (4Z,15Z)-bilirubin IXalpha (MNXM1371811) + H(+) (MNXM1) = (4Z,15Z)-bilirubin IXalpha C12-beta-D-glucuronoside (MNXM1410626) + H2O (WATER)
Mass and charge balanced.

The same reaction in each source database:
- Rhea 79251: (4Z,15Z)-bilirubin IXalpha C12-beta-D-glucuronoside + H2O = (4Z,15Z)-bilirubin IXalpha + D-glucuronate + H(+)
